dTDP-alpha-D-fucofuranose
KEGG compound C20682

Properties:
* Formula: C16H26N2O15P2
* Exact mass: 548.0808
* Mol weight: 548.33

Reactions:
* dTDP-D-fucose <=> dTDP-alpha-D-fucofuranose (R10536, EC 5.4.99.59)

Pathways:
* Polyketide sugar unit biosynthesis (map00523)
* O-Antigen nucleotide sugar biosynthesis (map00541)
* Metabolic pathways (map01100)
* Biosynthesis of secondary metabolites (map01110)
* Biosynthesis of nucleotide sugars (map01250)

Modules:
* dTDP-D-Fucf biosynthesis, Glc-1P => dTDP-D-Fucf (M01027)

Classification:
* Nucleotide sugars [br08020.html] > Monosaccharides vs nucleotides

Cross-references:
* PubChem: 172232402
